Ninein (gene NIN, UniProt Q8N4C6, HMDBP10640, locus 14q22.1); also called GSK3B-interacting protein, Glycogen synthase kinase 3 beta-interacting protein, hNinein

Organism: Homo sapiens
Type: enzyme
Location: Cytoplasm; cytoskeleton; centrosome
General function: Involved in calcium ion binding
Specific function: Centrosomal protein required in the positioning and anchorage of the microtubule minus-end in epithelial cells. May also act as a centrosome maturation factor. May play a role in microtubule nucleation. Overexpression does not perturb nucleation or elongation of microtubules but suppresses release of microtubules

Associated metabolites
Guanosine triphosphate

References
PMID 14702039, PMID 15489334, PMID 19690332, PMID 19413330, PMID 17525332, PMID 12168954, PMID 12508121, PMID 18987736, PMID 10997877, PMID 11004522, PMID 11162463, PMID 15190203, PMID 11956314, PMID 12403812, PMID 12927815, PMID 15147888, PMID 9506584, PMID 14503922